Relations of Homo sapiens GRIA3 in Comparative Toxicogenomics Database, through Pathway Commons
Gene-to-gene relations here were derived automatically, often by joining two papers through a shared chemical. They need not mean that one gene acts on the other.

GRIA3 has its expression controlled by BMP4 [PMID 34480604]; EGF [PMID 34480604]; FGF1 [PMID 34480604]; FGF2 [PMID 34480604]; FGF9 [PMID 34480604]; HGF [PMID 34480604]; INHBA [PMID 34480604]; NOG [PMID 27188386]; PPARA [PMID 19710929]; WNT3A [PMID 34480604].
GRIA3 is affected by 2,3,7,8-tetrachlorodibenzodioxine [PMID 21570461, 22298810, 26159488, 33387578]; CGP 52608 [PMID 28238834]; CHIR 99021 [PMID 34480604]; L-ascorbic acid [PMID 34480604]; L-ascorbic acid 2-phosphate [PMID 34480604]; Nor-9-carboxy-delta9-THC [PMID 30521419]; S-(1,2-dichlorovinyl)-L-cysteine [PMID 35811015]; XAV939 [PMID 34480604]; aflatoxin B1 [PMID 22484513, 23385219, 23630614, 25378103, 27153756, 32234424 and 1 more]; all-trans-retinoic acid [PMID 20488242, 21934132, 23724009]; arotinoid acid [PMID 34480604]; belinostat [PMID 27188386]; benzo[a]pyrene [PMID 20106945, 21839799, 21964900, 22228805, 22316170]; cannabidiol [PMID 27714895]; cocaine [PMID 16363995]; cortisol [PMID 34480604]; dorsomorphin [PMID 27188386]; fulvestrant [PMID 31601247]; geldanamycin [PMID 26705709]; lipopolysaccharide [PMID 35811015]; mercury dibromide [PMID 26272509, 27188386]; methylmercury chloride [PMID 23103053, 28001369]; nickel atom [PMID 24768652]; p-chloromercuribenzoic acid [PMID 26272509, 27188386]; panobinostat [PMID 26272509, 27188386].
GRIA3 is affected by paracetamol [PMID 29067470]; phenylmercury acetate [PMID 26272509, 27188386]; pirinixic acid [PMID 19710929]; thalidomide [PMID 32756504]; trichostatin A [PMID 24935251]; triclosan [PMID 30510588]; valproic acid [PMID 23179753, 24383497, 25979313, 27188386, 28001369, 31085223]; vorinostat [PMID 27188386].
GRIA3 is in a complex with RORA.